Phosphorus, Dietary
Sus scrofa, Comparative Toxicogenomics Database, MeSH D016226

Phosphorus, Dietary affects the expression of mRNA:
- BCAS2, BDNF, CCNE1, COMT, CREB3L1, CREB3L3, DNAJB1, HMGCL, MMP20, PHF7, PLCL2, RAG2, RASL11A, RPL28, SF3B5, SLC9A1, SMC4, SYNE2, TALDO1, TEC, TOP2A, VARS1 (PMID 17651324)
- CALCR, GTF2B, IGF1, IGFBP3, IL6, OXTR, SOX9, VDR (PMID 16311027)
